superpathway of ergosterol biosynthesis II

30 reactions in ModelSEED biochemistry, ordered through shared intermediates.

1. CTP: 2-C-Methyl-D-erythritol 4-phosphate cytidylyltransferase (rxn03907): CTP + H+ + 2-C-methyl-D-erythritol4-phosphate <=> PPi + 4--cytidine5-diphospho-2-C-methyl-D-erythritol. EC 2.7.7.60; dG'0 -3.0 +/- 0.5 kcal/mol (eQuilibrator)
2. ATP:4-(Cytidine 5'-diphospho)-2-C-methyl-D-erythritol 2-phosphotransferase (rxn03908): ATP + 4--cytidine5-diphospho-2-C-methyl-D-erythritol <=> ADP + H+ + 2-phospho-4--cytidine5-diphospho-2-C-methyl-D-erythritol. EC 2.7.1.148
3. 1-Deoxy-D-xylulose-5-phosphate pyruvate-lyase (carboxylating) (rxn03909): Pyruvate + H+ + Glyceraldehyde3-phosphate <=> CO2 + 1-deoxy-D-xylulose5-phosphate. EC 2.2.1.7; dG'0 -8.1 +/- 1.3 kcal/mol (Group contribution)
4. 1-Deoxy-D-xylulose-5-phosphate isomeroreductase (rxn03958): NADP + 2-C-methyl-D-erythritol4-phosphate <=> NADPH + H+ + 1-deoxy-D-xylulose5-phosphate. EC 1.1.1.267; dG'0 7.2 +/- 0.4 kcal/mol (eQuilibrator)
5. unnamed reaction (rxn43781): NADPH + H+ + Ergosterol => NADP + ergosta-5,7-dienol. dG'0 -15.5 +/- 0.4 kcal/mol (eQuilibrator)
6. Isopentenyl-diphosphate delta3-delta2-isomerase (rxn00830): Isopentenyldiphosphate <=> DMAPP. EC 5.3.3.2; dG'0 -1.2 +/- 0.0 kcal/mol (openTECR)
7. GPPSYN-RXN (rxn01213): Isopentenyldiphosphate + DMAPP => PPi + Geranyldiphosphate. EC 2.5.1.1
8. Geranyl-diphosphate:isopentenyl-diphosphate geranyltrans-transferase (rxn01466): Isopentenyldiphosphate + Geranyldiphosphate => PPi + Farnesyldiphosphate. EC 2.5.1.10
9. squalene synthase (rxn04147): NADPH + H+ + 2 Farnesyldiphosphate => NADP + 2 PPi + Supraene. EC 2.5.1.21
10. squalene,NADPH:oxygen oxidoreductase (2,3-epoxidizing) (rxn02063): NADPH + O2 + H+ + Supraene => H2O + NADP + Squalene 2,3-oxide. EC 1.14.13.132, 1.14.99.7
11. (S)-2,3-Epoxysqualene mutase (cyclizing, cycloartenol-forming) (rxn02291): Squalene 2,3-oxide <=> Cycloartenol. EC 5.4.99.8
12. S-adenosyl-L-methionine:cycloartenol 24-C-methyltransferase (rxn04013): S-Adenosyl-L-methionine + Cycloartenol <=> S-Adenosyl-homocysteine + H+ + (24R)-24-Methylcycloarta-25-en-3-beta-ol. EC 2.1.1.142
13. unnamed reaction (rxn47547): (24R)-24-Methylcycloarta-25-en-3-beta-ol <=> 4alpha, 14alpha-dimethyl ergosta-8,25(27)-dienol
14. unnamed reaction (rxn45036): 4alpha, 14alpha-dimethyl ergosta-8,25(27)-dienol <=> ergosta-8,25(27)-dienol
15. unnamed reaction (rxn44094): ergosta-8,25(27)-dienol <=> ergosta-7,25(27)-dienol. dG'0 1.6 +/- 2.1 kcal/mol (dGPredictor)
16. unnamed reaction (rxn42400): NADPH + H+ + ergosta-7,25(27)-dienol => NADP + ergost-7-enol. dG'0 -15.4 +/- 0.4 kcal/mol (eQuilibrator)
17. unnamed reaction (rxn46108): O2 + 2 H+ + 2 FERROCYTOCHROME-B5 + ergost-7-enol <=> 2 H2O + 2 FERRICYTOCHROME-B5 + ergosta-5,7-dienol
18. 2-Phospho-4-(cytidine 5'-diphospho)-2-C-methyl-D-erythritol CMP-lyase (cyclizing) (rxn03910): CMP + 2-C-methyl-D-erythritol2-4-cyclodiphosphate => 2-phospho-4--cytidine5-diphospho-2-C-methyl-D-erythritol. EC 4.6.1.12
19. isopentenyl-diphosphate:NAD(P)+ oxidoreductase (rxn04113): NADPH + H+ + 1-Hydroxy-2-methyl-2-butenyl 4-diphosphate => H2O + NADP + Isopentenyldiphosphate. EC 1.17.1.2
20. (E)-4-hydroxy-3-methylbut-2-en-1-yl diphosphate reductase (rxn19954): H2O + Isopentenyldiphosphate + NAD-P-OR-NOP <=> H+ + 1-Hydroxy-2-methyl-2-butenyl 4-diphosphate + NADH-P-OR-NOP. EC 1.17.1.2
21. dimethyallyl diphosphate:NADP+ oxidoreductase (rxn04996): NADPH + H+ + 1-Hydroxy-2-methyl-2-butenyl 4-diphosphate => H2O + NADP + DMAPP. EC 1.17.1.2
22. (E)-4-hydroxy-3-methylbut-2-en-1-yl diphosphate reductase (rxn26478): H2O + DMAPP + NAD-P-OR-NOP <=> H+ + 1-Hydroxy-2-methyl-2-butenyl 4-diphosphate + NADH-P-OR-NOP. EC 1.17.1.2
23. R08210 (rxn08352): NADH + H+ + 1-Hydroxy-2-methyl-2-butenyl 4-diphosphate => H2O + NAD + DMAPP. EC 1.17.1.2
24. unnamed reaction (rxn46587): H2O + DMAPP + 2 Oxidized-ferredoxins <=> 2 H+ + 1-Hydroxy-2-methyl-2-butenyl 4-diphosphate + 2 Reduced-ferredoxins
25. isopentenyl-diphosphate:NAD+ oxidoreductase (rxn08756): NADH + H+ + 1-Hydroxy-2-methyl-2-butenyl 4-diphosphate => H2O + NAD + Isopentenyldiphosphate. EC 1.17.1.2
26. unnamed reaction (rxn41546): H2O + Isopentenyldiphosphate + 2 Oxidized-ferredoxins <=> 2 H+ + 1-Hydroxy-2-methyl-2-butenyl 4-diphosphate + 2 Reduced-ferredoxins. EC 1.17.7.4
27. unnamed reaction (rxn43581): H2O + 1-Hydroxy-2-methyl-2-butenyl 4-diphosphate + Oxidized-flavodoxins <=> H+ + 2-C-methyl-D-erythritol2-4-cyclodiphosphate + Reduced-flavodoxins. EC 1.17.7.3
28. squalene synthase (rxn23431): H+ + 2 Farnesyldiphosphate + NADH-P-OR-NOP <=> 2 PPi + Supraene + NAD-P-OR-NOP. EC 2.5.1.21
29. unnamed reaction (rxn48558): O2 + Supraene + Reduced flavin <=> H2O + Flavin. EC 1.14.14.17
30. squalene synthase (rxn37182): NADH + H+ + 2 Farnesyldiphosphate => NAD + 2 PPi + Supraene. EC 2.5.1.21

Classes: Ergosterol Biosynthesis; Sterol Biosynthesis; Fatty Acid and Lipid Biosynthesis

Contains: epoxysqualene biosynthesis; ergosterol biosynthesis II; geranyl diphosphate biosynthesis; methylerythritol phosphate pathway I; trans, trans-farnesyl diphosphate biosynthesis